A biosynthetic gene cluster
Organism: Penicillium bialowiezense CBS 227.28 (NCBI taxon 293381)
Biosynthetic class: terpene, Sesquiterpene; PKS, Iterative type I
Locus: LC719581.1, positions 1-41588. Evidence linking the locus to the compound: Heterologous expression
Annotation: completeness complete, quality questionable.

Genes, in cluster order
BrvA (BDO47151.1; 2146 aa, - strand): polyketide synthase. predicted role: biosynthetic; domain order SAT - PKS_KS(Iterative-KS) - PKS_AT - PKS_DH2 - PP-binding - PP-binding - cMT
BrvB (BDO47152.1; 325 aa, - strand): prenyltransferase
brvC (BDO47153.1; 360 aa, - strand): geranylgeranyl pyrophosphate synthase BrvC. predicted role: biosynthetic; domains fung_ggpps, fung_ggpps2
brvD (BDO47154.1; 518 aa, + strand): cytochrome P450 monooxygenase BrvD. predicted role: biosynthetic, additional; domains p450
brvE (BDO47155.1; 472 aa, - strand): FAD-dependent monooxygenase BrvE. predicted role: other
BrvF (BDO47156.1; 243 aa, - strand): terpene cyclase
brvG (BDO47157.1; 266 aa, - strand): short-chain dehydrogenase/reductase BrvG. predicted role: biosynthetic, additional; domain order PKS_KR
brvH (BDO47158.1; 516 aa, + strand): cytochrome P450 monooxygenase BrvH. predicted role: biosynthetic, additional; domains p450
brvI (BDO47159.1; 505 aa, - strand): cytochrome P450 monooxygenase BrvI. predicted role: biosynthetic, additional; domains p450
brvJ (BDO47160.1; 298 aa, - strand): 2OG-Fe(II)-dependent dioxygenase BrvJ. predicted role: biosynthetic, additional; domains PhyH
brvK (BDO47161.1; 571 aa, - strand): putative glycosyl hydrolase BrvK
brvL (BDO47162.1; 499 aa, + strand): acetyltransferase BrvL. predicted role: biosynthetic, additional; domains Transferase
brvM (BDO47163.1; 575 aa, + strand): major facilitator superfamily transporter BrvM. predicted role: transport
brvN (BDO47164.1; 347 aa, - strand): metallo-hydrolase BrvN
brvO (BDO47165.1; 416 aa, + strand): SAM-dependent decarboxylase BrvO. predicted role: biosynthetic, additional

References: doi:10.1002/anie.202210938

This cluster makes brevione E, isobrevione E (MIBiG BGC0002759).

Compounds
brevione E: SMILES CC1=C[C@](O2)([H])[C@@]3([H])[C@]4([C@]15[C@@](C/C(O5)=C(C)\C(C)=O)([H])O[C@H]4OC(C)=O)CC[C@]6([H])[C@]3(C)[C@]2([H])CC(C=C6C)=O; structure evidence: NMR; database ids npatlas:NPA019168, pubchem:101092881, chemspider:78436213
isobrevione E: SMILES [H][C@@]12C\C(O[C@@]11C(C)=C[C@]3([H])O[C@]4([H])CC(=O)C=C(C)[C@@]5([H])CC[C@@]1([C@@H](OC(C)=O)O2)[C@]3([H])[C@]45C)=C(/C)C(C)=O; structure evidence: NMR